Network: Shigella IpaJ to cGAS-STING signaling pathway
KEGG network element N00946, Homo sapiens
Type: Pathogen

Definition:
IpaJ -| ARF1 -> TMEM173

Steps:
Step 1: IpaJ (ipaJ) inhibits ARF1.
Step 2: ARF1 activates TMEM173 (STING1).

Perturbants:
K23832 (IpaJ)  ipaJ; cysteine protease IpaJ

Genes:
ARF1; ADP ribosylation factor 1 (GeneID 375)
STING1; stimulator of interferon response cGAMP interactor 1 (GeneID 340061)

Network maps:
CGAS-STING signaling (viruses and bacteria) (nt06134)

Pathways:
Shigellosis (hsa05131)

Diseases:
Shigellosis (H00299)

References:
Dobbs N et al. STING Activation by Translocation from the ER Is Associated with Infection and Autoinflammatory Disease. Cell Host Microbe 18:157-68 (2015) doi:10.1016/j.chom.2015.07.001
